Signed pathway graph from NCI-PID. Organism: Homo sapiens.

GTP activates or gives rise to (+) GDP; RhoA/GTP
Gq family/GDP/G beta5/gamma2 is a complex of TP alpha/Gq family/GDP/G beta5/gamma2
Gq family/GTP/EBP50 is a complex of GTP, SLC9A3R1, TP alpha/Gq family/GDP/G beta5/gamma2, TXA2
TGM2/GTP is a complex of GTP, TP alpha/TGM2/GDP/G beta/gamma, TXA2
TGM2/GTP activates or gives rise to (+) PLCB2
GNAI2/GTP is a complex of GTP, TP beta/GNAI2/GDP/G beta/gamma, TXA2
GNAI2/GTP activates or gives rise to (+) Src Family Kinases-active
GNAI2/GTP promotes (+) platelet activation (process)
GNAI2/GTP suppresses (-) cAMP biosynthetic process (process)
Gq family/GTP is a complex of SLC9A3R1, TP alpha/Gq family/GDP/G beta5/gamma2, GTP, TP beta/Gq family/GDP/G beta5/gamma2, TXA2
G beta5/gamma2 is a complex of SLC9A3R1, TP alpha/Gq family/GDP/G beta5/gamma2, GTP, TP beta/Gq family/GDP/G beta5/gamma2, TXA2
G beta5/gamma2 activates or gives rise to (+) PLCB2
PLCB2 activates or gives rise to (+) DAG
G12 family/GTP is a complex of GTP, TXA2-R family/G12 family/GDP/G beta/gamma, TXA2
G12 family/GTP activates or gives rise to (+) ARHGEF1
G12 family/GTP promotes (+) platelet activation (process)
ARHGEF1 activates or gives rise to (+) RhoA/GTP
GNB1/GNG2 is a complex of TP alpha/TGM2/GDP/G beta/gamma, TP beta/GNAI2/GDP/G beta/gamma, GTP, TXA2-R family/G12 family/GDP/G beta/gamma, TXA2
GNB1/GNG2 activates or gives rise to (+) PI3K Class IB family
PI3K Class IB family promotes (+) platelet activation (process)
L-arginine activates or gives rise to (+) NADP; NO; L-citrulline
NADPH activates or gives rise to (+) NADP; NO; L-citrulline
O2 activates or gives rise to (+) NADP; NO; L-citrulline
positive regulation of NF-kappaB transcription factor activity activates transcription of (+) ICAM1; SELE; VCAM1
PI-4-5-P2 activates or gives rise to (+) IP3; DAG
DAG activates or gives rise to (+) Typical PKCs
DAG promotes (+) MAPKKK cascade (process)
Typical PKCs activates or gives rise to (+) TXA2/TXA2-R family; TXA2/TP alpha
Typical PKCs activates transcription of (+) ICAM1; SELE; VCAM1
Typical PKCs promotes (+) MAPKKK cascade (process); chemotaxis (process); muscle contraction (process)
TXA2/TXA2-R family is a complex of TXA2/TXA2-R family, GTP, TXA2-R family/G12 family/GDP/G beta/gamma, TXA2
TXA2/TXA2-R family activates or gives rise to (+) PRKCZ; SYK; PI3K Class IA; TXA2/TXA2-R family
TXA2/TXA2-R family promotes (+) JNK cascade (process)
PI3K Class IA promotes (+) MAPKKK cascade (process)
SYK activates or gives rise to (+) p38alpha-beta-active
PRKCZ activates or gives rise to (+) AKT1
IP3 activates or gives rise to (+) Ca2+
Ca2+ promotes (+) platelet activation (process)
RhoA/GDP activates or gives rise to (+) GDP; RhoA/GTP
RhoA/GTP activates or gives rise to (+) AKT1
RhoA/GTP promotes (+) MAPKKK cascade (process)
GDP is released or formed from SLC9A3R1, TP alpha/Gq family/GDP/G beta5/gamma2, TP beta/Gq family/GDP/G beta5/gamma2, TP alpha/TGM2/GDP/G beta/gamma, TP beta/GNAI2/GDP/G beta/gamma, GTP, TXA2-R family/G12 family/GDP/G beta/gamma, TXA2
muscle cell differentiation promotes (+) MAPKKK cascade (process); JNK cascade (process)
GRK2-3 activates or gives rise to (+) TXA2/TP beta
TXA2/TP beta is a complex of TXA2/TP beta, TP beta/Gq family/GDP/G beta5/gamma2, GTP, TP beta/GNAI2/GDP/G beta/gamma, TXA2
TXA2/TP beta activates or gives rise to (+) TXA2/TP beta
TXA2/TP beta/beta Arrestin3 is a complex of PAK1, Gq family/GTP/EBP50, DNM1, ARR3, TXA2/TP beta
TXA2/TP beta/beta Arrestin3/RAB11/GDP is a complex of RAB11/GDP, TXA2/TP beta/beta Arrestin3
PGD2/DP activates or gives rise to (+) PRKACA
PGI2/IP activates or gives rise to (+) PRKACA
PRKACA promotes (+) MAPKKK cascade (process)
TBXA2R is released or formed from PRKACA, TP alpha/Gq family/GDP/G beta5/gamma2
RhoA/GTP/ROCK1 is a complex of ROCK1, RhoA/GTP
RhoA/GTP/ROCK1 promotes (+) muscle contraction (process); cell morphogenesis (process); actin cytoskeleton reorganization (process)
TXA2/TP beta/beta Arrestin2 is a complex of PAK1, Gq family/GTP/EBP50, DNM1, actin cytoskeleton reorganization, ARRB2, TXA2/TP beta
TXA2/TP beta/beta Arrestin2/RAB11/GDP is a complex of RAB11/GDP, TXA2/TP beta/beta Arrestin2
Src Family Kinases activates or gives rise to (+) Src Family Kinases-active
Src Family Kinases-active activates or gives rise to (+) EGF/EGFR
EGF/EGFR activates or gives rise to (+) EGF/EGFR
PGK/cGMP is a complex of NO, PRKG1, cGMP
PGK/cGMP activates or gives rise to (+) TXA2/TP alpha
TXA2/TP alpha is a complex of TXA2/TP alpha, SLC9A3R1, TP alpha/Gq family/GDP/G beta5/gamma2, GTP, TP alpha/TGM2/GDP/G beta/gamma, TXA2
TXA2/TP alpha activates or gives rise to (+) TXA2/TP alpha
TXA2/TP alpha promotes (+) cAMP biosynthetic process (process)
eNOS activates or gives rise to (+) L-citrulline
glial cell fate commitment promotes (+) MAPKKK cascade (process)
MAPKKK cascade promotes (+) cell proliferation (process)
p38alpha-beta activates or gives rise to (+) p38alpha-beta-active
p38alpha-beta-active promotes (+) muscle contraction (process); platelet activation (process)

Genes (24): AKT1, ARHGEF1, ARR3, ARRB2, DNM1, EGF, EGFR, GNAI2, GNB1, GNG2, ICAM1, NHERF1, NOS3, PAK1, PLCB2, PRKACA, PRKCZ, PRKG1, ROCK1, SELE, SYK, TBXA2R, TGM2, VCAM1

Pathway: Thromboxane A2 receptor signaling